A compound

## Properties
- Formula: HCl
- Exact mass: 35.9767
- Mol weight: 36.46

## Reactions
- Hydrogen peroxide + Alkane + this compound <=> RCl + 2 H2O (R00052, EC 1.11.1.10)
- Dichloromethane + H2O <=> Formaldehyde + 2 this compound (R00603, EC 4.5.1.3)
- 3-Chloro-D-alanine + H2O <=> Pyruvate + this compound + Ammonia (R01031, EC 4.5.1.2)
- 4-Chlorophenylacetate + Oxygen + NADH + H+ <=> 3,4-Dihydroxyphenylacetate + this compound + NAD+ (R03306, EC 1.14.12.9)
- 2-Chloro-2,5-dihydro-5-oxofuran-2-acetate <=> cis-4-Carboxymethylenebut-2-en-4-olide + this compound (R04500)
- DDT <=> 1,1-Dichloro-2,2-bis(4-chlorophenyl)ethylene + this compound (R04522, EC 4.5.1.1)
- this compound + Hydroquinone + Glutathione disulfide <=> Chlorohydroquinone + 2 Glutathione (R05267, EC 2.5.1.-)
- 2,5-Dichlorohydroquinone + 2 Glutathione <=> Chlorohydroquinone + Glutathione disulfide + this compound (R05269, EC 2.5.1.-)
- 4-Chlorobenzoyl-CoA + this compound + NADP+ <=> 2,4-Dichlorobenzoyl-CoA + NADPH + H+ (R05276, EC 1.21.1.2)
- 1,2-Dichloroethane + H2O <=> 2-Chloroethanol + this compound (R05284, EC 3.8.1.5)
- Chloroacetic acid + H2O <=> Glycolate + this compound (R05287, EC 3.8.1.2, 3.8.1.3)
- trans-1,3-Dichloropropene + H2O <=> trans-3-Chloro-2-propene-1-ol + this compound (R05367, EC 3.8.1.5)
- cis-1,3-Dichloropropene + H2O <=> cis-3-Chloro-2-propene-1-ol + this compound (R05368, EC 3.8.1.5)
- 1,3,4,6-Tetrachloro-1,4-cyclohexadiene + H2O <=> 2,4,5-Trichloro-2,5-cyclohexadiene-1-ol + this compound (R05369, EC 3.8.1.5)
- 2,4,5-Trichloro-2,5-cyclohexadiene-1-ol + H2O <=> 2,5-Dichloro-2,5-cyclohexadiene-1,4-diol + this compound (R05370, EC 3.8.1.5)
- trans-3-Chloroacrylic acid + H2O <=> this compound + 3-Oxopropanoate (R05371, EC 3.8.1.-)
- cis-3-Chloroacrylic acid + H2O <=> this compound + 3-Oxopropanoate (R05372, EC 3.8.1.-)
- TDE <=> 1-Chloro-2,2-bis(4'-chlorophenyl)ethylene + this compound (R05384, EC 4.5.1.-)
- 1-Chloro-2,2-bis(4'-chlorophenyl)ethane <=> unsym-Bis(4'-chlorophenyl)ethylene + this compound (R05385, EC 4.5.1.-)
- Lindane <=> gamma-Pentachlorocyclohexene + this compound (R05386, EC 4.5.1.-)
- gamma-Pentachlorocyclohexene <=> 1,3,4,6-Tetrachloro-1,4-cyclohexadiene + this compound (R05387, EC 4.5.1.-)
- 5-Chloro-1,2,4-trihydroxybenzene <=> 2-Hydroxy-1,4-benzoquinone + this compound (R05388, EC 4.5.1.-)
- 3-Chloro-cis,cis-muconate <=> Protoanemonin + this compound + CO2 (R05390, EC 5.5.1.1)
- 3-Chloro-cis,cis-muconate <=> cis-4-Carboxymethylenebut-2-en-4-olide + this compound (R05391, EC 5.5.1.7)
- trans-2-Chloro-4-carboxymethylenebut-2-en-1,4-olide + this compound <=> 2,5-Dichloro-cis,cis-muconate (R05392, EC 5.5.1.7)
- 2,4-Dichloro-cis,cis-muconate <=> trans-2-Chloro-4-carboxymethylenebut-2-en-1,4-olide + this compound (R05393, EC 5.5.1.11)
- Tetrachlorohydroquinone + 2 Glutathione <=> 2,3,6-Trichlorohydroquinone + Glutathione disulfide + this compound (R05402, EC 1.21.4.5)
- 2,3,6-Trichlorohydroquinone + 2 Glutathione <=> 2,6-Dichlorohydroquinone + Glutathione disulfide + this compound (R05403, EC 1.21.4.5)
- 2,6-Dichlorohydroquinone + Oxygen + H2O <=> 2-Chloromaleylacetate + this compound (R05408, EC 1.13.11.-)
- 2,6-Dichlorohydroquinone + H2O <=> 6-Chlorobenzene-1,2,4-triol + this compound (R05445)
- 1-Chloro-2,2-bis(4'-chlorophenyl)ethane + H2O <=> 2,2-Bis(4'-chlorophenyl)ethanol + this compound (R05477)
- 1,2,4-Trichlorobenzene + this compound <=> 1,3,4,6-Tetrachloro-1,4-cyclohexadiene (R05483)
- 2,4,5-Trichloro-2,5-cyclohexadiene-1-ol <=> 2,5-Dichlorophenol + this compound (R05484)
- Vinyl chloride + 2 H+ <=> Ethylene + this compound (R05498, EC 1.97.1.-)
- Tetrachloroethene + 2 H+ <=> Trichloroethene + this compound (R05499, EC 1.21.99.5)
- Trichloroethene + 2 H+ <=> trans-1,2-Dichloroethene + this compound (R05500, EC 1.21.99.5)
- Trichloroethene + 2 H+ <=> cis-1,2-Dichloroethene + this compound (R05501, EC 1.21.99.5)
- trans-1,2-Dichloroethene + 2 H+ <=> Vinyl chloride + this compound (R05502, EC 1.97.1.-)
- cis-1,2-Dichloroethene + 2 H+ <=> Vinyl chloride + this compound (R05503, EC 1.97.1.-)
- Atrazine + H2O <=> Hydroxyatrazine + this compound (R05558, EC 3.8.1.8)
- Deisopropylatrazine + H2O <=> Deisopropylhydroxyatrazine + this compound (R05572, EC 3.8.1.-)
- 2,3,5-Trichloro-cis,cis-muconate <=> 2,5-Dichloro-carboxymethylenebut-2-en-4-olide + this compound (R06834, EC 5.5.1.7)
- 2-Chloro-cis,cis-muconate <=> trans-4-Carboxymethylenebut-2-en-4-olide + this compound (R06840, EC 5.5.1.7)
- 2,5-Dichloro-4-oxohex-2-enedioate + 2 NADH + 2 H+ <=> 2-Chloro-3-oxoadipate + this compound + 2 NAD+ (R06848, EC 1.3.1.32)
- 2-Chloro-4-hydroxy-6-amino-1,3,5-triazine + H2O <=> Ammelide + this compound (R06966, EC 3.5.4.43)
- 1,1-Dichloroethylene epoxide + Glutathione <=> 2-(S-Glutathionyl)acetyl chloride + this compound (R07092, EC 2.5.1.18)
- Chloroacetyl chloride + Glutathione <=> S-(2-Chloroacetyl)glutathione + this compound (R07093, EC 2.5.1.18)
- 2-(S-Glutathionyl)acetyl chloride + Glutathione <=> 2-(S-Glutathionyl)acetyl glutathione + this compound (R07094, EC 2.5.1.18)
- Trichloroethene + Glutathione <=> S-(1,2-Dichlorovinyl)glutathione + this compound (R07100, EC 2.5.1.18)
- beta-1,2,3,4,5,6-Hexachlorocyclohexane + H2O <=> beta-2,3,4,5,6-Pentachlorocyclohexanol + this compound (R07669, EC 3.8.1.5)
- beta-2,3,4,5,6-Pentachlorocyclohexanol + H2O <=> beta-2,3,5,6-Tetrachloro-1,4-cyclohexanediol + this compound (R07670, EC 3.8.1.5)
- 2,4-Dichloroaniline + 2 H+ <=> 4-Chloroaniline + this compound (R07794, EC 1.97.1.-)
- Tetrachloro-cis,cis-muconate <=> 2,3,5-Trichlorodienelactone + this compound (R09135, EC 5.5.1.7)
- 2,3,5-Trichloromaleylacetate + 2 NADH + 2 H+ <=> 2,4-Dichloro-3-oxoadipate + 2 NAD+ + this compound (R09137, EC 1.3.1.32)
- 2,3,5-Trichloromaleylacetate + 2 NADPH + 2 H+ <=> 2,4-Dichloro-3-oxoadipate + 2 NADP+ + this compound (R09138, EC 1.3.1.32)
- Trichloroethene + Oxygen + H2O + NADH + H+ <=> Glyoxylate + 3 this compound + NAD+ (R09151, EC 1.14.12.11)
- Trichloroethene + Oxygen + 2 H2O + NADH + H+ <=> 2 Formate + 3 this compound + NAD+ (R09152, EC 1.14.12.11)
- 1,1,1-Trichloroethane <=> 1,1-Dichloroethane + this compound (R09154, EC 1.97.1.-)
- 1,1-Dichloroethane <=> Chloroethane + this compound (R09155, EC 1.97.1.-)
- Chloroethane + Oxygen + Reduced acceptor <=> Acetaldehyde + this compound + Acceptor + H2O (R09156, EC 1.14.99.39, 1.13.12.-)
- Trichloroacetate + 2 H2O <=> Oxalate + 3 this compound (R09157, EC 3.8.1.-)
- 3,5-Dichloro-2-methylmuconolactone <=> 3-Chloro-2-methyldienelactone + this compound (R09217, EC 5.5.1.7)
- 3,5-Dichloro-2-methylmuconate <=> 2-Chloro-5-methyl-cis-dienelactone + this compound (R09221, EC 5.5.1.7)
- 2-Chloro-5-methylmaleylacetate + NADH + H+ <=> 5-Methylmaleylacetate + NAD+ + this compound (R09223, EC 1.3.1.32)
- 2,4-Dichloro-2,5-dihydro-5-oxofuran-2-acetate <=> cis-2-Chloro-4-carboxymethylenebut-2-en-1,4-olide + this compound (R10097)

## Pathways
- Taste transduction (map04742)
- Protein digestion and absorption (map04974)

The compound described above: Hydrochloric acid
KEGG compound C01327
Also called: HCl; Hydrogen chloride; Hydrochloride

## Comment
- Same as: D02057

## Cross-references
- CAS: 7647-01-0
- PubChem: 4538
- ChEBI: 17883
- J-GLOBAL: J3.745A
